# probable nonribosomal peptide synthetase (PA4078)

Organism: Pseudomonas aeruginosa PAO1
Location: Cytoplasmic
General function: metabolic process
Specific function: catalytic activity

## Gene Ontology
Function: catalytic activity
Process: metabolic process